Pathway: UMP biosynthesis via de novo pathway
Organism: Escherichia coli (strain K12)

Class: Pyrimidine metabolism

Sub-pathway: (S)-dihydroorotate from bicarbonate
Step 1 of 3: Carbamoyl phosphate synthase small chain, gene carA (b0032), UniProt P0A6F1, EC 6.3.5.5
  hydrogencarbonate + L-glutamine + 2 ATP + H2O = carbamoyl phosphate + L-glutamate + 2 ADP + phosphate + 2 H(+) [RHEA:18633] PMID:4944634
  L-glutamine + H2O = L-glutamate + NH4(+) [RHEA:15889] PMID:4944634
  Evidence for the pathway: curator inference
Step 1 of 3: Carbamoyl phosphate synthase large chain, gene carB (b0033), UniProt P00968, EC 6.3.4.16, 6.3.5.5
  hydrogencarbonate + L-glutamine + 2 ATP + H2O = carbamoyl phosphate + L-glutamate + 2 ADP + phosphate + 2 H(+) [RHEA:18633] PMID:4944634
  hydrogencarbonate + NH4(+) + 2 ATP = carbamoyl phosphate + 2 ADP + phosphate + 2 H(+) [RHEA:18029] PMID:4944634
  Cofactors: Mg(2+), Mn(2+)
  Evidence for the pathway: curator inference
Step 2 of 3: Aspartate carbamoyltransferase catalytic subunit, gene pyrB (b4245), UniProt P0A786, EC 2.1.3.2
  carbamoyl phosphate + L-aspartate = N-carbamoyl-L-aspartate + phosphate + H(+) [RHEA:20013] PMID:13319326
  Evidence for the pathway: curator inference (PMID:13319326)
Step 3 of 3: Dihydroorotase, gene pyrC (b1062), UniProt P05020, EC 3.5.2.3
  (S)-dihydroorotate + H2O = N-carbamoyl-L-aspartate + H(+) [RHEA:24296] PMID:15610022, PMID:6142052
  Cofactors: Zn(2+)
  Function: Catalyzes the reversible cyclization of carbamoyl aspartate to dihydroorotate.
  Evidence for the pathway: curator inference

Sub-pathway: orotate from (S)-dihydroorotate (quinone route)
Step 1 of 1: Dihydroorotate dehydrogenase (quinone), gene pyrD (b0945), UniProt P0A7E1, EC 1.3.5.2
  (S)-dihydroorotate + a quinone = orotate + a quinol [RHEA:30187] PMID:10074342
  Cofactors: FMN
  Location: Cell membrane; Peripheral membrane protein
  Function: Catalyzes the conversion of dihydroorotate to orotate with quinone as electron acceptor.

Sub-pathway: UMP from orotate
Step 1 of 2: Orotate phosphoribosyltransferase, gene pyrE (b3642), UniProt P0A7E3, EC 2.4.2.10
  orotidine 5'-phosphate + diphosphate = orotate + 5-phospho-alpha-D-ribose 1-diphosphate [RHEA:10380]
  Cofactors: Mg(2+)
  Regulation: Inhibited by sulfate and phosphate ions.
  Evidence for the pathway: by sequence model
Step 2 of 2: Orotidine 5'-phosphate decarboxylase, gene pyrF (b1281), UniProt P08244, EC 4.1.1.23
  orotidine 5'-phosphate + H(+) = UMP + CO2 [RHEA:11596]
  Function: Catalyzes the decarboxylation of orotidine 5'-monophosphate (OMP) to uridine 5'-monophosphate (UMP).
